MNXR96953: Copper transport out via proton antiport

Reaction: PMF (MNXM01) [side 1] + Cu(+) (MNXM734750) [side 2] = PMF (MNXM01) [side 2] + Cu(+) (MNXM734750) [side 1]
Mass and charge balanced. Transport between compartments.
Compounds:
- PMF (MNXM01; mnx:PMF), H, charge 1, SMILES [H+]
- Cu(+) (MNXM734750; chebi:49552), Cu, charge 1, SMILES [Cu+]

The same reaction in each source database:
- BiGG CUt3 (Copper transport out via proton antiport): H+ [cytosol] + Cu+ [extracellular] = Cu+ [cytosol] + H+ [extracellular]
